MNXR199431: reaction in the MetaNetX namespace

Reaction: a [1-Cys-peroxiredoxin]-L-cysteine (MNXM1089649) + H2O2 (MNXM732620) = S-hydroxy-L-cysteine residue (MNXM727627) + H2O (WATER)
Mass and charge balanced.

The same reaction in each source database:
- MetaCyc RXN-22618: hydrogen peroxide + a [1-Cys-peroxiredoxin]-L-cysteine => a [1-Cys-peroxiredoxin]-S-hydroxy-L-cysteine + H2O
